A biochemical reaction

## Equation
Phosphatidylserine + H2O <=> 2-Acyl-sn-glycero-3-phosphoserine + Fatty acid

## Compounds
- H2O (C00001, H2O)
- Fatty acid (C00162, CHO2R)
- Phosphatidylserine (C02737, C8H12NO10PR2)
- 2-Acyl-sn-glycero-3-phosphoserine (C05974, C7H13NO9PR)

## Substrate-product pairs
- Fatty acid / Phosphatidylserine (RC00020)
- Phosphatidylserine / 2-Acyl-sn-glycero-3-phosphoserine (RC00041)

## Pathways
- Glycerophospholipid metabolism (map00564)

Name of this reaction: 3-sn-phosphatidyl-L-serine sn-1 acylhydrolase
KEGG reaction R04034

## Enzymes
- phosphatidylserine sn-1 acylhydrolase (EC 3.1.1.111)
- phospholipase A1 (EC 3.1.1.32)

## Orthologs
- phospholipase A1/A2 (pldA, K01058): E. coli pldA
- cGAMP-activated phospholipase (capV, K06900)
- phosphatidylserine sn-1 acylhydrolase (PLA1A, K13618): human PLA1A
- HRAS-like suppressor 3 (PLA2G16, K16817): human PLAAT3, PLAAT2
- phospholipase A1 (DAD1, K16818): Arabidopsis DAD1
- phospholipase A1 (LCAT3, K22389): Arabidopsis LCAT3, AT4G19860
